A glycan

Properties
- Mass: 544.5
- Composition: (Glc)1 (GlcNAc4N)1 (Man)1

Name of this glycan: (Glc)1 (GlcNAc4N)1 (Man)1
KEGG glycan G08127

Cross-references
- CCSD
- GlyTouCan: G51792NN
- JCGGDB: JCGG-STR013742
